Reaction: alpha-D-Glucose 1-phosphate + 3-Phospho-D-glyceroyl phosphate <-> alpha-D-Glucose 1,6-bisphosphate + 3-Phospho-D-glycerate (SABIO-RK)